UHRF2
Organism: Homo sapiens

Complexes listed under this subunit:
- UHRF2 x2 [PDB; PDB:1z6u, PDB:4pw7, PDB:4pw6, PDB:4pw5, PDB:3oln]